MNXR123189: acetyl-CoA carboxytransferase

Reaction: acetyl-CoA (MNXM1104266) + a [carboxyl-carrier protein dimer]-N6-carboxybiotinyl-L-lysine (MNXM744102) = malonyl-CoA (MNXM1106093) + a [biotin carboxyl-carrier-protein dimer]-N6-biotinyl-L-lysine (MNXM744101)
Mass and charge balanced.
Compounds:
- acetyl-CoA (MNXM1104266; chebi:57288), C23H34N7O17P3S, charge -4, SMILES CC(=O)SCCNC(=O)CCNC(=O)[C@H](O)C(C)(C)COP(=O)([O-])OP(=O)([O-])OC[C@H]1O[C@@H](N2C=NC3=C2N=CN=C3N)[C@H](O)[C@@H]1OP(=O)([O-])[O-]
- a [carboxyl-carrier protein dimer]-N6-carboxybiotinyl-L-lysine (MNXM744102; metacycM:carboxybiotin-L-lysine-in-BCCP-dimers), C33H51N8O8S2*4, charge -1, SMILES [*]N[C@@H](CCCCNC(=O)CCCC[C@@H]1SC[C@@H]2NC(=O)N[C@@H]21)C([*])=O.[*]N[C@@H](CCCCNC(=O)CCCC[C@@H]1SC[C@H]2[C@@H]1NC(=O)N2C(=O)[O-])C([*])=O
- malonyl-CoA (MNXM1106093; chebi:57384), C24H33N7O19P3S, charge -5, SMILES CC(C)(COP(=O)([O-])OP(=O)([O-])OC[C@H]1O[C@@H](N2C=NC3=C2N=CN=C3N)[C@H](O)[C@@H]1OP(=O)([O-])[O-])[C@@H](O)C(=O)NCCC(=O)NCCSC(=O)CC(=O)[O-]
- a [biotin carboxyl-carrier-protein dimer]-N6-biotinyl-L-lysine (MNXM744101; metacycM:biotin-L-lysine-in-BCCP-dimers), C32H52N8O6S2*4, charge 0, SMILES [*]N[C@@H](CCCCNC(=O)CCCC[C@@H]1SC[C@@H]2NC(=O)N[C@@H]21)C([*])=O.[*]N[C@@H](CCCCNC(=O)CCCC[C@@H]1SC[C@@H]2NC(=O)N[C@@H]21)C([*])=O
EC numbers: 2.1.3.15 (acetyl-CoA carboxytransferase)

The same reaction in each source database:
- MetaCyc RXN0-5055: acetyl-CoA + a [carboxyl-carrier protein dimer]-N6-carboxybiotinyl-L-lysine => malonyl-CoA + a [biotin carboxyl-carrier-protein dimer]-N6-biotinyl-L-lysine
- ModelSEED rxn46671: Acetyl-CoA + carboxybiotin-L-lysine-in-BCCP-dimers = Malonyl-CoA + biotin-L-lysine-in-BCCP-dimers
